Drugs targeting SARS‐CoV‐2 and host protein interaction
Interactomes of SARS‐CoV‐2 and human coronaviruses reveal host factors potentially affecting pathogenesis. Zhen Chen, et al. EMBO J. 2021 Sep 1;40(17):e107776. PMC8447597, EV3

The drug‐human target network was analyzed by Metascape and Ingenuity Pathway Analysis/GO analysis. The red diamonds are virus proteins, green circles are the high‐confidence interactive proteins that were identified as drug targets, and red text lists potential drugs. Proteins in the blue rounded rectangles belong to the complex or functional pathway targeted by the same drugs.

Candidate Homo sapiens genes, from OCR of the figure and alias matching: SIGMAR1, DHFR, APOB, EGFR, ERBB2, VDAC2, ERBB4, ATP5F1D, ATP5F1B, ATP5PO, PHB2, PHB1, VDAC1, SH2D3A, RDH12, RPS6KA6, BMPR1A, CDH2, DDR1, VAMP2, PPIH, IGF2R, DIABLO, A2M, IGHA2, SREBF1, SKP1, FLT4, POLA1, POLA2, PRIM1, PRIM2, SLC12A4, PYCR1, TPD52L2, MVK, PYCR2, MTHFR, GUCY1B1, SLC5A2, SPECC1, COL1A1, SH3PXD2A, DCD, ANXA5, PCMT1, RPL19, RPL23A, RPL26L1, RPL10, RPL15, GSK3B, RPS2, RPS6, SORD, RPS8, RPS9, RPS13, RPS17, CHD1, MELK, SERPINB5, LRP2, AKT3, HSPA8, COL18A1, PYURF
